Target family: CDK5 regulatory proteins
Class: protein

Members:
1. cyclin dependent kinase 5 regulatory subunit 1: CDK5R1 (cyclin dependent kinase 5 regulatory subunit 1)
2. cyclin dependent kinase 5 regulatory subunit 2: CDK5R2 (cyclin dependent kinase 5 regulatory subunit 2)